MNXR205395: reaction in the MetaNetX namespace

Reaction: (S)-carnitine (MNXM1105736) [side 1] + CAR(18:1(11E)) (MNXM1371268) [side 2] = (S)-carnitine (MNXM1105736) [side 2] + CAR(18:1(11E)) (MNXM1371268) [side 1]
Mass and charge balanced. Transport between compartments.
Compounds:
- (S)-carnitine (MNXM1105736; chebi:11060), C7H15NO3, charge 0, SMILES C[N+](C)(C)C[C@@H](O)CC(=O)[O-]
- CAR(18:1(11E)) (MNXM1371268; chebi:165598), C25H47NO4, charge 0, SMILES CCCCCC/C=C/CCCCCCCCCC(=O)O[C@@H](CCC(=O)[O-])[N+](C)(C)C

The same reaction in each source database:
- VMH HMR_2661: L-Carnitine [cytosol] + Vaccenyl carnitine [mitochondrion] => L-Carnitine [mitochondrion] + Vaccenyl carnitine [cytosol]
- VMH HMR_2823: L-Carnitine [cytosol] + Vaccenyl carnitine [endoplasmic reticulum] => L-Carnitine [endoplasmic reticulum] + Vaccenyl carnitine [cytosol]
